O-antigen biosynthetic gene cluster from Edwardsiella ictaluri 93-146 (MIBiG BGC0000786)

Organism: Edwardsiella ictaluri 93-146 (NCBI taxon 634503)
Biosynthetic class: saccharide
Locus: AY057452.2
Annotation: completeness unknown, quality questionable.

Compounds
- O-antigen

Genes, in cluster order
- dcuC (AAL25626.1; 400 aa, + strand): C4-dicarboxylate anaerobic carrier
- wzx (AAL25627.1; 415 aa, + strand): O antigen transporter. predicted role: biosynthetic, additional; domains Polysacc_synt
- wbeiA (AAL25628.1; 387 aa, + strand): WbeiA
- wbeiB (AAL25629.2; 261 aa, + strand): putative glycosyltransferase
- wbeiM (AAL25631.1; 366 aa, + strand): putative glycosyltransferase. predicted role: biosynthetic, additional; domains Glycos_transf_1
- wbeiH (AAL25632.1; 345 aa, + strand): putative glycosyltransferase. predicted role: biosynthetic, additional; domains Glycos_transf_1
- wbeiT (AAL25633.1; 323 aa, + strand): UDP-glucose 4-epimerase. predicted role: biosynthetic, additional; domain order NAD_binding_4
- galF (AAL25634.1; 300 aa, + strand): UTP-glucose-1-phosphate uridylyltransferase. predicted role: biosynthetic, additional
- galE (AAL25635.1; 338 aa, + strand): UDP-galactose 4-epimerase. predicted role: biosynthetic, additional; domain order NAD_binding_4
- ugd (AAL25636.1; 118 aa, + strand): UDP-glucose 6-dehydrogenase

References: PMID 12777482